Type: synthetic organic

Targets:
- Plasmodium falciparum phenylalanyl-tRNA synthetase alpha subunit (inhibitor, inhibition; pIC50 7.6; plasmodium falciparum; PMID 27602946)
- Plasmodium falciparum phenylalanyl-tRNA synthetase alpha subunit (pEC50 6.8; plasmodium berghei; Luciferase bioluminescence assay to measure parasite invasion into HepG2 liver cells; PMID 27602946)
- Plasmodium falciparum phenylalanyl-tRNA synthetase alpha subunit (pEC50 8.1; plasmodium falciparum dd2; SYBR Green I assay; PMID 27602946)
- Plasmodium falciparum phenylalanyl-tRNA synthetase alpha subunit [cPheRS] (pEC50 6.8; plasmodium falciparum 3d7; PMID 27602946)

Ligand: BRD7929